Arachidonate epoxygenase / epoxide hydrolase
Bos taurus pathway, WikiPathways WP1000
This pathway was inferred from Homo sapiens pathway WP678 with a 90.0% conversion rate.
Classified as: arachidonic acid metabolic pathway; metabolic pathway of secondary metabolites

The cytochrome P450-dependent formation of polyunsaturated fatty acid epoxides is an important biochemical pathway creating mediators of inflammation and blood pressure regulation.  Once formed these compounds can be incorperated into phospholipid membrance, and released by the action of phospholipase A2.  The epoxides of arachidonic acid, i.e. the epoxyeicosatrieneoic acid or EETs, are putative endothelial derived hyperpolarization factors which increase the open state probability of Ca++ sensitive K+ channels, leading to vasodilation in arteriolar beds.  The 11(12)-EET in particular appears to have potent functions in vasodilation, and are inhibitors of NFKb dependent inflammatory signalling, and PAI-1 activity.  The 5(6)-EET appears unique, in that its metabolic transformation through cyclooxygenase activities produces potent vasoconstrictors.  With the exception of the 5(6)-EET, these epoxy fatty acids are good substrates for the soluble epoxide hydrolase.  Hydrolytic tranformation to vicinal diols eliminates vasoactive actions, however these vicinal diols have been reported to have other biological activites, including PPAR-alpha activation.  Recent development of inhibitors of the soluble epoxide hydrolase are proving to have potent anti-inflammatory, anti-hypertensive, and anti-nociceptive properties.  Reports of enzyme catalyzed glutathione-conjugates of the epoxy fatty acids have been reported, but the activity and relavance of these potential metabolic products are unknown to date.

How the pathway is wired:
- Arachidonic acid leads to (14(15)-EpETrE, 8(9)-EpETrE, 5(6)-EpETrE, 11(12)-EpETrE) (catalysed by (CYP2C9, CYP2C8, CYP2J2))
- (14(15)-EpETrE, 8(9)-EpETrE, 5(6)-EpETrE, 11(12)-EpETrE) leads to Glutathionyl-HETrEs (catalysed by GSTP1)
- (14(15)-EpETrE, 8(9)-EpETrE, 5(6)-EpETrE, 11(12)-EpETrE) leads to Phosphotidyl-EpETrEs (catalysed by Catalyst)
- 5(6)-EpETrE leads to 5(6)-Epoxy-PGE1 (catalysed by COX5A)
- 5(6)-EpETrE leads to 5,6-DiHETrE (catalysed by EPHX2)
- 5,6-DiHETrE leads to 5,6-DiH-PGF1a (catalysed by COX8A (LOC783202))
- 11(12)-EpETrE leads to 11,12-DiHETrE (catalysed by EPHX2)
- 8(9)-EpETrE leads to 8,9-DiHETrE (catalysed by EPHX2)
- 14(15)-EpETrE leads to 14,15-DiHETrE (catalysed by EPHX2)

Members (7): CYP2C9, EPHX2, COX5A, CYP2C8, GSTP1, LOC783202, CYP2J2

Compounds: Glutathionyl-HETrEs, 5,6-DiH-PGF1a, Phosphotidyl-EpETrEs, 11,12-DiHETrE (HMDB0002314), 14(15)-EpETrE (HMDB0004264), 5(6)-Epoxy-PGE1, 5,6-DiHETrE (HMDB0002343), 8(9)-EpETrE (HMDB0002232), 5(6)-EpETrE (HMDB0002190), 11(12)-EpETrE (HMDB0004673), 8,9-DiHETrE (HMDB0002311), 14,15-DiHETrE (HMDB0002265), Arachidonic acid (HMDB0001043)

Diagram labels: Product
Notes on components:
- EPHX2: 5(6)-EpETrE is a poor sEH substrate
Literature for components:
- CYP2C9: PMID 16258029, 16179585
- 5,6-DiH-PGF1a: PMID 6548162
- EPHX2: PMID 15748653
- EPHX2: PMID 15748653, 17164131
- 14(15)-EpETrE: PMID 3977905
- 5(6)-Epoxy-PGE1: PMID 3977905, 6548162, 16179585, 17494091
- CYP2C8: PMID 16258029
- GSTP1: PMID 16399376
- CYP2J2: PMID 18216721, 16258029
References:
- Larsen BT et al. (2006) Epoxyeicosatrienoic and dihydroxyeicosatrienoic acids dilate human coronary arterioles via BK(Ca) channels: implications for soluble epoxide hydrolase inhibition. Am J Physiol Heart Circ Physiol. PMID 16258029
- Spector AA et al. (2004) Epoxyeicosatrienoic acids (EETs): metabolism and biochemical function. Prog Lipid Res. PMID 14636671
- Oliw EH (1984) Biosynthesis of 5,6-dihydroxyprostaglandin E1 and F1 alpha from 5,6-dihydroxyeicosatrienoic acid by ram seminal vesicles. Biochim Biophys Acta. PMID 6548162
- Capdevila JH et al. (1987) A novel pool of rat liver inositol and ethanolamine phospholipids contains epoxyeicosatrienoic acids (EETs). Biochem Biophys Res Commun. PMID 3619897
- Zhang L et al. (2008) Genetic variation in cytochrome P450 2J2 and soluble epoxide hydrolase and risk of ischemic stroke in a Chinese population. Pharmacogenet Genomics. PMID 18216721
- Carroll MA et al. (1988) Novel renal arachidonate metabolites. Am J Med Sci. PMID 2834948
- Sacerdoti D et al. (2003) Role of cytochrome P450-dependent arachidonic acid metabolites in liver physiology and pathophysiology. Prostaglandins Other Lipid Mediat. PMID 14626496
- Inceoglu B et al. (2007) Soluble epoxide hydrolase inhibition reveals novel biological functions of epoxyeicosatrienoic acids (EETs). Prostaglandins Other Lipid Mediat. PMID 17164131
- Morisseau C et al. (2008) Gerry Brooks and epoxide hydrolases: four decades to a pharmaceutical. Pest Manag Sci. PMID 18383502
- Vriens J et al. (2005) Modulation of the Ca2 permeable cation channel TRPV4 by cytochrome P450 epoxygenases in vascular endothelium. Circ Res. PMID 16179585
- Spearman ME et al. (1985) Novel glutathione conjugates formed from epoxyeicosatrienoic acids (EETs). Arch Biochem Biophys. PMID 4051502
- Sarkis A et al. (2004) Role of cytochrome P450 metabolites of arachidonic acid in hypertension. Curr Drug Metab. PMID 15180494
- Larsen BT et al. (2008) Hydrogen peroxide inhibits cytochrome p450 epoxygenases: interaction between two endothelium-derived hyperpolarizing factors. Circ Res. PMID 17975109
- Oliw EH et al. (1985) On the metabolism of epoxyeicosatrienoic acids by ram seminal vesicles: isolation of 5(6)epoxy-prostaglandin F1 alpha. Biochem Biophys Res Commun. PMID 3977905
- Harder DR et al. (2000) Molecular mechanisms controlling nutritive blood flow: role of cytochrome P450 enzymes. Acta Physiol Scand. PMID 10759591
- Mannervik B et al. (2005) Nomenclature for mammalian soluble glutathione transferases. Methods Enzymol. PMID 16399376
- Newman JW et al. (2005) Epoxide hydrolases: their roles and interactions with lipid metabolism. Prog Lipid Res. PMID 15748653
- Nüsing RM et al. (2007) Epoxyeicosatrienoic acids affect electrolyte transport in renal tubular epithelial cells: dependence on cyclooxygenase and cell polarity. Am J Physiol Renal Physiol. PMID 17494091